RHEA:45720: N-hexadecanoylsphing-4-enine(in) = N-hexadecanoylsphing-4-enine(out)

Participants:
- N-hexadecanoylsphing-4-enine [N-hexadecanoylsphingosine] (inside): CHEBI:72959; formula C34H67NO3, charge 0; SMILES CCCCCCCCCCCCC/C=C/[C@@H](O)[C@H](CO)NC(=O)CCCCCCCCCCCCCCC
- N-hexadecanoylsphing-4-enine [N-hexadecanoylsphingosine] (outside): CHEBI:72959; formula C34H67NO3, charge 0; SMILES CCCCCCCCCCCCC/C=C/[C@@H](O)[C@H](CO)NC(=O)CCCCCCCCCCCCCCC
Reaction SMILES (left to right): CCCCCCCCCCCCC/C=C/[C@@H](O)[C@H](CO)NC(=O)CCCCCCCCCCCCCCC>>CCCCCCCCCCCCC/C=C/[C@@H](O)[C@H](CO)NC(=O)CCCCCCCCCCCCCCC
Status: approved, transport across a membrane, chemically balanced.
Specific form of: an N-acylsphing-4-enine(in) = an N-acylsphing-4-enine(out) (RHEA:76987)

Enzymes curated in Swiss-Prot (5 proteins, 5 organisms):
- Cricetulus griseus (Chinese hamster) (Cricetulus barabensis griseus): CERT1, Ceramide transfer protein (Q6VVX2; experimental; PMID:14685229)
- Homo sapiens (Human): CERT1, Ceramide transfer protein (Q9Y5P4; experimental; PMID:15596449, PMID:17392267, PMID:18184806)
- Bos taurus (Bovine): CERT1, Ceramide transfer protein (Q9GKI7; by similarity)
- Mus musculus (Mouse): Cert1, Ceramide transfer protein (Q9EQG9; by similarity)
- Pongo abelii (Sumatran orangutan) (Pongo pygmaeus abelii): CERT1, Ceramide transfer protein (Q5R6M6; by similarity)

Literature: PMID:14685229, PMID:15596449
